Regulator: SNX9
Type: protein
Organism: Homo sapiens
Identifier: Q9Y5X1
Protein name: Sorting nexin-9

Targets:
1. SNX9 down-regulates EGFR (indirect). PMID 11799118, PMID 16316319
2. SNX9 up-regulates DNM1 by binding. PMID 15703209
3. SNX9 up-regulates DNM2 by binding. PMID 15703209